A biochemical reaction

Equation
L-Phenylalanine + 2 Oxygen + 2 [Reduced NADPH---hemoprotein reductase] <=> (Z)-Phenylacetaldehyde oxime + 2 [Oxidized NADPH---hemoprotein reductase] + CO2 + 3 H2O

Compounds
- H2O (C00001, H2O)
- Oxygen (C00007, O2)
- CO2 (C00011, CO2)
- L-Phenylalanine (C00079, C9H11NO2)
- [Reduced NADPH---hemoprotein reductase] (C03024)
- [Oxidized NADPH---hemoprotein reductase] (C03161)
- (Z)-Phenylacetaldehyde oxime (C16075, C8H9NO)

Substrate-product pairs
- NADPH / NADP+ (RC00001)
- L-Phenylalanine / (Z)-Phenylacetaldehyde oxime (RC02295)

The reaction described above: L-phenylalanine,NADPH:oxygen oxidoreductase (N-hydroxylating, decarboxylating)
KEGG reaction R08652

Enzymes
- phenylalanine N-monooxygenase (EC 1.14.14.40)

Orthologs
- phenylalanine N-monooxygenase (CYP79A2, K12153): Arabidopsis CYP79A2, CYP79A3P

Comment
- multi-step reaction (see R09579+R09580+R09581+R10041)

Cross-references
- RHEA: 33266
